Curated lipid reactions of one Homo sapiens enzyme (SwissLipids):

- H2O + (9Z-octadecenoyl)-cholesterol => H+ + cholesterol + (9Z)-octadecenoate [RHEA:33876]

This is LIPA (Lysosomal acid lipase/cholesteryl ester hydrolase, P38571), Homo sapiens.